Type: antibody
Organism: Homo sapiens

Targets:
[this antibody] down-regulates the activity of MS4A1 by binding. PMID 28584136

Regulator: obinutuzumab
Identifier: DB08935